Text mining of the figure suggests these Homo sapiens genes: WIF1, MTOR, MMP2, MMP9, SMAD2

Caption: The inhibition of the PI3K/Akt, NF-κB, and TGF-β signaling pathways by WIF1. mTOR, mechanistic target of rapamycin; MMP, matrix metalloproteinase; TGF, transforming growth factor
Paper: WIF1 and DKK3 in prostate cancer: from molecular pathways to therapeutic targets: a narrative review. Zhiliang Xia, et al. Transl Androl Urol. 2024 Nov 28;13(11). PMC11650354, F3
Pathway figure: Inhibition of the PI3K/Akt, NFKB, and TGFB signaling pathways by WIF1
